MNXR121144: reaction in the MetaNetX namespace

Reaction: glycolate = glyoxylate + 2 e(-)
Not balanced or not checked.
Compounds:
- glycolate (MNXM222; chebi:29805), C2H3O3, charge -1, SMILES O=C([O-])CO
- glyoxylate (MNXM69; chebi:36655), C2HO3, charge -1, SMILES O=CC(=O)[O-]
- e(-) (MNXM861; chebi:10545)

The same reaction in each source database:
- MetaCyc RXN-17757: glyoxylate + 2 H+ + 2 E- => glycolate
- ModelSEED rxn43441: Glyoxalate + 2 H+ + 2 e- = Glycolate
